DPP4-DT (Homo sapiens): relations recorded in Comparative Toxicogenomics Database

DPP4-DT is affected by benzo[a]pyrene [PMID 32234424].